Reactions with no subsystem in Streptomyces albus J1074 (part 1 of 4)
Subsystem of Salb-GEM, a genome-scale metabolic model of Streptomyces albus J1074. It holds 635 reactions and 393 genes.

reaction | equation | compartment | EC | gene rule | PMID
1-deoxy-11-oxopentalenate oxygenase | 1-deoxy-11-oxopentalenate + H+ + NADPH + O2 → H2O + NADP+ + pentalenolactoneD | cytoplasm | 1.14.13.170 | XNR_1954 | -
2',3'-cyclic-nucleotide phosphodiesterase (UMP) | 2',3'-Cyclic UMP + H2O → 3'-UMP + H+ | extracellular | 3.1.4.16 | XNR_4866 | -
3'-nucleotidase (UMP) | 3'-UMP + H2O → Phosphate + Uridine | extracellular | 3.1.3.6 | XNR_4866 | -
2',3'-cyclic-nucleotide phosphodiesterase (CMP) | 2',3'-Cyclic CMP + H2O → 3'-cmp + H+ | extracellular | 3.1.4.16 | XNR_4866 | -
3'-nucleotidase (CMP) | 3'-cmp + H2O → Cytidine + Phosphate | extracellular | 3.1.3.6 | XNR_4866 | -
2',3'-cyclic-nucleotide phosphodiesterase (AMP) | 2',3'-Cyclic AMP + H2O → 3'-AMP + H+ | extracellular | 3.1.4.16 | XNR_4866 | -
3'-nucleotidase (AMP) | 3'-AMP + H2O → Adenosine + Phosphate | extracellular | 3.1.3.6 | XNR_4866 | -
2',3'-cyclic-nucleotide phosphodiesterase (GMP) | 2',3'-Cyclic GMP + H2O → 3'-GMP + H+ | extracellular | 3.1.4.16 | XNR_4866 | -
3'-nucleotidase (GMP) | 3'-GMP + H2O → Guanosine + Phosphate | extracellular | 3.1.3.6 | XNR_4866 | -
2,4-dichlorophenol 6-monooxygenase;2,4-dichlorophenol monooxygenase | 2,4-dichlorophenol + H+ + NADPH + O2 → 3,5-dichlorocatechol + H2O + NADP+ | cytoplasm | 1.14.13.20 | XNR_0590 | -
2,4-dihydroxy-5-methyl-6-oxohexa-2,4-dienoate isomerase | 2,4-dihydroxy-5-methyl-6-oxohexa-2,4-dienoate → 4-hydroxy-2-keto-5-methyl-6-oxo-3-hexenoate + H+ | cytoplasm | - | XNR_1266 | -
4-hydroxy-2-keto-5-methyl-6-oxo-3-hexenoate hydrolase | 4-hydroxy-2-keto-5-methyl-6-oxo-3-hexenoate + H2O → CPD-12179 + Pyruvate | cytoplasm | - | XNR_1266 | -
4-aminobutyrate aminotransferase | 4-Aminobutanoate + Pyruvate ⇌ L-Alanine + Succinic semialdehyde | cytoplasm | 2.6.1.19 | XNR_1169 | -
gamma aminobutyrate transaminase;gamma-aminobutyrate transaminase (pyruvate dependent) | 4-Aminobutanoate + Pyruvate ⇌ L-Alanine + Succinic semialdehyde | cytoplasm | 2.6.1.96 | XNR_1187 | -
polyamine aminotransferase;putrescine aminotransferase | Putrescine + Pyruvate ⇌ 4-Aminobutanal + L-Alanine | cytoplasm | - | XNR_1187 | -
L-tryptophan:pyruvate aminotransferase;tryptophanmdashpyruvate aminotransferase | Pyruvate + L-Tryptophan ⇌ L-Alanine + (indol-3-yl)pyruvate | cytoplasm | 2.6.1.99 | XNR_2937 or XNR_4825 | -
Protein pseudoreaction | 0.55133 L-Alanine + 0.31652 L-Arginine + 0.05936 L-Asparagine + 0.22446 L-Aspartate + 0.02859 L-Cysteine + 0.10212 L-Glutamine + 0.235 L-Glutamate + 0.37818 Glycine + 0.08875 L-Histidine + 0.10611 L-Isoleucine + 0.41061 L-Leucine + 0.07674 L-Lysine + 0.06192 L-Methionine + 0.10067 L-Phenylalanine + 0.25219 L-Proline + 0.18223 L-Serine + 0.23713 L-Threonine + 0.05726 L-Tryptophan + 0.07561 L-Tyrosine + 0.32285 L-Valine → 3.8676 H2O + protein pseudometabolite | cytoplasm | - | - | -
S. coelicolor biomass objective function - with 75.79 GAM estimate | 75.79 ATP + 75.79 H2O + carbohydrate pseudometabolite + cell wall pseudometabolite + DNA pseudometabolite + lipid pseudometabolite + misc pseudometabolite + protein pseudometabolite + RNA pseudometabolite → 75.79 ADP + 75.79 H+ + 75.79 Phosphate + Biomass: total | cytoplasm | - | - | -
S. coelicolor biomass objective function - with 75.79 GAM estimate | 75.79 ATP + 75.79 H2O + carbohydrate pseudometabolite + cell wall pseudometabolite + DNA pseudometabolite + lipid pseudometabolite + misc pseudometabolite + protein pseudometabolite + RNA pseudometabolite → 75.79 ADP + 75.79 H+ + 75.79 Phosphate | cytoplasm | - | - | -
alanine:glyoxylate aminotransferase;alanine--glyoxylate aminotransferase;serine--pyruvate aminotransferase | L-Alanine + Glyoxylate ⇌ Glycine + Pyruvate | cytoplasm | 2.6.1.44 | XNR_5268 | -
calcium-dependent antibiotics non-ribosomal peptide synthetase | L-4-Hydroxyphenylglycine + L-Asparagine + 3 L-Aspartate + 11 ATP + trans-2,3-epoxyhexanoyl-CoA + Glycine + L-3-methylglutamic acid + L-Serine + L-Threonine + 2 L-Tryptophan → 11 AMP + calcium-dependent antibiotics intermediate 1 + CoA + 11 H+ + 11 Diphosphate | cytoplasm | - | XNR_0024 or XNR_0985 or XNR_3144 or XNR_3446 or XNR_3447 or XNR_3448 or XNR_3449 or XNR_5634 or (XNR_5891 and XNR_0983) or XNR_0985 or XNR_3144 or XNR_3447 or XNR_3448 or (XNR_5916 and XNR_0983) or XNR_0985 or XNR_3144 or XNR_3446 or XNR_3448 or XNR_3449 or XNR_5890 | -
glycine acyltransferase/alpha-oxoamine synthase | 3-Oxotetradecanoyl-[acyl-carrier protein] + Glycine → acyl carrier protein (specific to RED(redL)) + CO2 + H2O + 4-Keto-2-undecylpyrroline | cytoplasm | - | XNR_0019 or XNR_0021 or XNR_0204 or XNR_5854 or XNR_5855 or XNR_5856 or XNR_5857 or XNR_5858 or XNR_5861 or XNR_5916 or XNR_5917 or XNR_5918 or XNR_5920 | -
acyl-carrier-protein phosphodiesterase (redL) | acyl carrier protein (specific to RED(redL)) + H2O → apoprotein [acyl carrier protein] (RED - redL) + H+ + Pantetheine 4'-phosphate | cytoplasm | 3.1.4.14 | XNR_3044 | -
acyl-carrier protein synthase (redL) | apoprotein [acyl carrier protein] (RED - redL) + CoA → acyl carrier protein (specific to RED(redL)) + H+ + Adenosine 3',5'-bisphosphate | cytoplasm | 2.7.8.7 | XNR_3772 | -
acyl-[acyl-carrier-protein] synthetase  (n-C12:0) | acyl carrier protein (specific to RED(redL)) + ATP + Dodecanoate (n-C12:0) → AMP + Dodecanoyl-ACP (n-C12:0ACP) (redL) + Diphosphate | cytoplasm | 6.2.1.20 | XNR_0019 or XNR_0021 or XNR_0204 or XNR_5854 or XNR_5855 or XNR_5856 or XNR_5857 or XNR_5858 or XNR_5861 or XNR_5916 or XNR_5917 or XNR_5918 or XNR_5920 | -
3-oxoacyl-[acyl-carrier-protein] synthase (n-C14:0) | Dodecanoyl-ACP (n-C12:0ACP) (redL) + H+ + Malonyl-CoA → 3-Oxotetradecanoyl-[acyl-carrier protein] + CO2 + CoA | cytoplasm | 2.3.1.179 | XNR_0019 or XNR_0021 or XNR_0204 or XNR_5854 or XNR_5855 or XNR_5856 or XNR_5857 or XNR_5858 or XNR_5861 or XNR_5916 or XNR_5917 or XNR_5918 or XNR_5920 | -
dodecanoyl imtermediate transferase | acyl carrier protein (specific to RED(redL)) + Dodecanoyl-ACP (n-C12:0ACP) (redQ) → acyl carrier protein (specific to RED(redQ)) + Dodecanoyl-ACP (n-C12:0ACP) (redL) | cytoplasm | - | XNR_0019 or XNR_0021 or XNR_0204 or XNR_5854 or XNR_5855 or XNR_5856 or XNR_5857 or XNR_5858 or XNR_5861 or XNR_5916 or XNR_5917 or XNR_5918 or XNR_5920 | -
acyl-carrier-protein phosphodiesterase (redQ) | acyl carrier protein (specific to RED(redQ)) + H2O → apoprotein [acyl carrier protein] (RED - redQ) + H+ + Pantetheine 4'-phosphate | cytoplasm | 3.1.4.14 | XNR_3044 | -
acyl-carrier protein synthase (redQ) | apoprotein [acyl carrier protein] (RED - redQ) + CoA → acyl carrier protein (specific to RED(redQ)) + H+ + Adenosine 3',5'-bisphosphate | cytoplasm | 2.7.8.7 | XNR_3772 | -
cyclase | 4-hydroxy-2-ketovalerate ⇌ Acetaldehyde + Pyruvate | cytoplasm | 4.1.3.39 | XNR_4831 | -
3-Mercaptopyruvate:cyanide sulfurtransferase | H+ + Mercaptopyruvate + Sulfite ⇌ Pyruvate + Thiosulfate | cytoplasm | 2.8.1.2 | XNR_1018 or XNR_3328 | -
Pyruvate dehydrogenase (cytochrome) | H2O + Pyruvate + Ubiquinone → Acetate + CO2 + ubiquinol-8 | cytoplasm | 1.2.5.1 | XNR_0668 | -
acetate-CoA ligase (ADP-forming) | Acetate + ATP + CoA ⇌ Acetyl-CoA + ADP + Phosphate | cytoplasm | 6.2.1.13 | XNR_1022 | -
3-ketoNADHX-5-aminohexanoate cleavage enzyme;3-keto,5-aminohexanoate cleavage enzyme | (S)-5-amino-3-oxohexanoate + Acetyl-CoA ⇌ (S)-3-aminobutanoyl-CoA + Acetoacetate | cytoplasm | 2.3.1.247 | XNR_0009 or XNR_5930 | -
Acetoacetyl-CoA:acetate CoA-transferase | Acetoacetate + ATP + CoA → Acetoacetyl-CoA + AMP + Diphosphate | cytoplasm | 6.2.1.16 | XNR_5448 | -
3-hydroxybutyryl-CoA dehydrogenase;acetoacetyl-CoA reductase | Acetoacetyl-CoA + H+ + NADPH ⇌ (R)-3-Hydroxybutanoyl-CoA + NADP+ | cytoplasm | 1.1.1.36 | XNR_5007 or XNR_5492 | -
3-hydroxybutyryl-CoA epimerase | (S)-3-Hydroxybutanoyl-CoA ⇌ (R)-3-Hydroxybutanoyl-CoA | cytoplasm | 5.1.2.3 | XNR_0300 | -
acetyl-CoA:enzyme N6-(dihydrolipoyl)lysine S-acetyltransferase | Enzyme N6-(dihydrolipoyl)lysine + Acetyl-CoA + H+ ⇌ S-Acetyldihydrolipoamide + CoA | cytoplasm | 2.3.1.12 | XNR_3056 or XNR_3069 | -
L-2,4-diaminobutyrate acetyltransferase | L-2,4-Diaminobutanoate + Acetyl-CoA ⇌ CoA + N4-acetyl-L-2.4-diaminobutanoate | cytoplasm | 2.3.1.178 | XNR_4962 | -
malyl-CoA lyase;malyl coenzyme A lyase;(S)-malyl-CoA lyase;L-malyl CoA lyase | (S)-malyl-CoA ⇌ Acetyl-CoA + Glyoxylate | cytoplasm | 4.1.3.24 | XNR_0458 | -
MMYSYN1 | Acetyl-CoA + malonyl-MmyA → acetoacetyl-MmyA + CO2 + CoA | cytoplasm | - | - | -
phosphinothricin N-acetyltransferase | Acetyl-CoA + L-phosphinothricin → CoA + H+ + N-acetylphosphinothricin | cytoplasm | 2.3.1.183 | XNR_2143 | -
pyruvate:ferredoxin oxidoreductase;pyruvate ferredoxin oxidoreductase;pyruvate-ferredoxin oxidoreductase;pyruvate synthase | CoA + 2 Oxidized ferredoxin + Pyruvate ⇌ Acetyl-CoA + CO2 + 2 Reduced ferredoxin + H+ | cytoplasm | 1.2.7.1 | XNR_3672 or XNR_3673 | -
paulomycin E synthesis (acetylation) | Acetyl-CoA + 13-O-deacetyl-paulomycin E ⇌ paulomycin E | cytoplasm | - | XNR_0592 | -
paulomycin F synthesis (oxidoreductase) | paulomycin E ⇌ paulomycin F | cytoplasm | - | - | -
paulomycin A synthesis | 2-Methylbutanoyl-CoA + paulomycin F ⇌ paulomycin A | cytoplasm | - | XNR_0610 | -
paulomycin B synthesis | Isobutyryl-CoA + paulomycin F ⇌ paulomycin B | cytoplasm | - | XNR_0610 | -
carbon monoxide dehydrogenase (ferredoxin);carbon-monoxide dehydrogenase | carbonmonoxide + 2 Oxidized ferredoxin + H2O ⇌ CO2 + 2 Reduced ferredoxin + 2 H+ | cytoplasm | 1.2.7.4 | XNR_0656 or XNR_0657 or XNR_0658 or XNR_1834 or XNR_1835 or XNR_5745 | -
isopentenyl-diphosphate:ferredoxin oxidoreductase | 2 Reduced ferredoxin + 1-hydroxy-2-methyl-2-(E)-butenyl 4-diphosphate + 2 H+ → 2 Oxidized ferredoxin + H2O + Isopentenyl diphosphate | cytoplasm | 1.17.7.4 | XNR_4145 | -
E,Z-farnesyl diphosphate synthase | Geranyl diphosphate + Isopentenyl diphosphate → (2Z,6E)-farnesyldiphosphate + Diphosphate | cytoplasm | 2.5.1.68 | XNR_4115 | -
trans-hexaprenyltranstransferase | all-trans-Heptaprenyl diphosphate + Isopentenyl diphosphate → all-trans-Octaprenyl diphosphate + Diphosphate | cytoplasm | 2.5.1.30 | XNR_3654 | -
trans-octaprenyltranstransferase | Isopentenyl diphosphate + all-trans-Octaprenyl diphosphate → all-trans-Nonaprenyl diphosphate + Diphosphate | cytoplasm | 2.5.1.11 | XNR_3654 | -
1,4-dihydroxy-2-naphthoate nonaprenyltransferase | 1,4-Dihydroxy-2-naphthoate + H+ + all-trans-Nonaprenyl diphosphate → Demethylmenaquinol + CO2 + Diphosphate | cytoplasm | - | XNR_3565 and XNR_3626 | -
S-adenosylmethione:2-demthylmenaquinole methyltransferase (menaquinone 9) | Demethylmenaquinol + S-Adenosyl-L-methionine → S-Adenosyl-L-homocysteine + H+ + Menaquinol 9 | cytoplasm | 2.1.1.163 | XNR_3626 | -
demethylmenaquinone methyltransferase | 2-Demethylmenaquinone + S-Adenosyl-L-methionine ⇌ S-Adenosyl-L-homocysteine + Menaquinone 9 | cytoplasm | 2.1.1.163 | XNR_3626 | -
S-adenosyl-L-methionine:dTDP-4-oxo-2,6-dideoxy-L-mannose 3-O-methyltransferase | S-Adenosyl-L-methionine + dTDP-4-dehydro-2,6-dideoxy-L-mannose ⇌ S-Adenosyl-L-homocysteine + dTDP-3-O-methyl-4-oxo-2,6-dideoxy-L-mannose | cytoplasm | - | XNR_0574 | -
pyruvate:NAD+ 2-oxidoreductase (CoA-acetylating) | NAD+ + Pyruvate + dTDP-3-O-methyl-4-oxo-2,6-dideoxy-L-mannose ⇌ CO2 + CoA + H+ + NADH + TDP-L-paulomycose | cytoplasm | - | XNR_0604 and XNR_0605 | -
NDP-L-paulomycose C-glycosyltransferase | TDP-L-paulomycose + 6-hydroxyl-paulinone ⇌ 13-O-deacetyl-paulomycin E | cytoplasm | - | XNR_0602 and XNR_0601 | -
L-aspartate oxidase | L-Aspartate + Menaquinone 9 → Iminoaspartate + Menaquinol 9 | cytoplasm | 1.4.3.16 | XNR_3474 | -
fumarate reductase (menaquione-9) | Fumarate + Menaquinol 9 → Menaquinone 9 + Succinate | cytoplasm | 1.3.99.1 | XNR_5663 and XNR_5664 and XNR_5662 | -
Butyryl-CoA dehydrogenase | Isobutyryl-CoA + Menaquinone 9 → 2-Methylprop-2-enoyl-CoA + Menaquinol 9 | cytoplasm | 1.3.99.3 | XNR_0302 or XNR_4214 or XNR_5133 | -
Misc pseudoreaction | 0.0050002 10-Formyltetrahydrofolate + 0.022621 1,5-Diaminopentane + 0.013693 Demethylmenaquinol + 2.5795e-05 [2Fe-2S] iron-sulfur cluster + 0.00016603 [4Fe-4S] iron-sulfur cluster + 0.0051418 5-Methyltetrahydrofolate + 7.5818e-06 Adenosylcobalamin + 0.0059007 S-Adenosyl-L-methionine + 1.6486e-05 Biotin + 0.0057463 Calcium + 0.0057463 Chloride + 0.0030867 CoA + 2.785e-05 Co2+ + 0.00078212 Cu2+ + 0.00015761 FAD + 0.0074127 Fe2+ + 2.1027e-05 FMN + 1.3708e-05 Reduced FMN + 9.2839e-05 Heme A + 0.21548 potassium + 4.2281e-05 Protein N6-(lipoyl)lysine + 0.0095768 magnesium + 0.0051754 5,10-Methylenetetrahydrofolate + 0.00076355 Mn2+ + 8.1229e-06 Molybdate + 2.9159e-05 molybdopterin guanine dinucleotide + 0.013693 Menaquinol 9 + 0.0048563 mycothiol (reduced) + 0.0035578 NAD+ + 0.0035532 NADH + 0.0031842 NADP+ + 0.0031795 NADPH + 0.00035625 nickel + 3.4222e-05 Protoheme + 0.00016362 Inorganic triphosphate + 0.026141 Putrescine + 0.00017792 Pyridoxal 5'-phosphate + 1.0207e-06 Pyruvate + 0.0062627 Riboflavin + 0.0025947 Siroheme + 0.0047878 Sulfate + 0.015896 Spermidine + 0.011421 Spermine + 0.0053158 5,6,7,8-Tetrahydrofolate + 2.2555e-05 Thiamine diphosphate + 0.0025506 Undecaprenyl diphosphate + 0.00037597 Zinc + 0.0086195 Fe3+ → misc pseudometabolite | cytoplasm | - | - | -
L-Lactate dehydrogenase (menaquinone) | L-Lactate + Menaquinone 9 → Menaquinol 9 + Pyruvate | cytoplasm | 1.1.2.3 | XNR_0836 and XNR_0835 and XNR_0834 | -
pyruvate dehydrogenase (acetyl-transferring) | H+ + lipoamide + Pyruvate → S-Acetyldihydrolipoamide + CO2 | cytoplasm | 1.2.4.1 | XNR_3054 or XNR_3055 or XNR_3067 or XNR_3068 or XNR_4526 or XNR_4699 | -
Butyryl-CoA dehydrogenase | 2-Methylbutanoyl-CoA + Menaquinone 9 → trans-2-Methylbut-2-enoyl-CoA + Menaquinol 9 | cytoplasm | 1.3.8.7, 1.3.99.12 | XNR_0222 or XNR_0302 or XNR_1951 or XNR_4209 or XNR_4214 or XNR_5133 or XNR_5417 | -
Butyryl-CoA dehydrogenase | Isovaleryl-CoA + Menaquinone 9 → 3-Methylbut-2-enoyl-CoA + Menaquinol 9 | cytoplasm | 1.3.99.3 | XNR_0302 or XNR_4214 or XNR_5133 | -
NADH dehydrogenase (menaquinone-9 & 0 protons) | H+ + Menaquinone 9 + NADH → Menaquinol 9 + NAD+ | cytoplasm | 1.6.99.3, 1.6.5.2 | XNR_0467 or XNR_1999 or XNR_2807 or XNR_3670 | -
succinate:quinone oxidoreductase | Quinone + Succinate ⇌ Fumarate + Hydroquinone | cytoplasm | 1.3.5.1, 1.3.5.4 | (XNR_5664 and XNR_5663) or (XNR_5664 and XNR_3934) or (XNR_5664 and XNR_3934) or (XNR_3933 and XNR_5663) or (XNR_3933 and XNR_3934) or (XNR_3933 and XNR_3934) | -
succinyl CoA:L-malate CoA transferase | L-Malate + Succinyl-CoA ⇌ (S)-malyl-CoA + Succinate | cytoplasm | 2.8.3.22 | XNR_4846 | -
malate thiokinase | ATP + CoA + L-Malate ⇌ ADP + (S)-malyl-CoA + Phosphate | cytoplasm | 6.2.1.9 | XNR_3865 | -
pentalenolactone synthase | 2 Reduced ferredoxin + 2 H+ + O2 + pentalenolactoneF → 2 Oxidized ferredoxin + 2 H2O + pentalenolactone | cytoplasm | 1.14.19.8 | XNR_0559 or XNR_2008 | -
beta-methylmalyl-CoA lyase;beta-methylmalyl CoA lyase | (2R,3S)-beta-methylmalyl-CoA ⇌ Glyoxylate + Propanoyl-CoA | cytoplasm | 4.1.3.24 | XNR_0458 | -
glycolate dehydrogenase;glyoxylate reductase | Glyoxylate + H+ + NADH → Glycolate + NAD+ | cytoplasm | 1.1.1.26 | XNR_1323 | -
ureidoglycolate urea-lyase;ureidoglycolate lyase | (-)-Ureidoglycolate ⇌ Glyoxylate + Urea | cytoplasm | 4.3.2.3 | XNR_1752 | -
urea carboxylase | ATP + CO2 + H2O + Urea → ADP + urea-1-carboxylate + 2 H+ + Phosphate | cytoplasm | 6.3.4.6 | XNR_5763 | -
Propionyl-CoA-ACP transacylase | acyl carrier protein + Propanoyl-CoA ⇌ CoA + Propionyl-ACP (n-C3:0ACP) | cytoplasm | 2.3.1.180 | XNR_0396 or XNR_4511 | -
3-oxoacyl-[acyl-carrier-protein] synthase (n-C5:0) | H+ + Malonyl-[acyl-carrier protein] + Propionyl-ACP (n-C3:0ACP) → 3-Oxopentanoyl-[acyl-carrier protein] + acyl carrier protein + CO2 | cytoplasm | 2.3.1.179 | XNR_4509 | -
3-oxoacyl-[acyl-carrier-protein] reductase (n-C5:0) | 3-Oxopentanoyl-[acyl-carrier protein] + H+ + NADPH ⇌ (R)-3-Hydroxypentanoyl-[acyl-carrier protein] + NADP+ | cytoplasm | 1.1.1.100 | XNR_0589 or XNR_3581 or XNR_4461 or XNR_4989 or XNR_5007 or XNR_5492 or XNR_5493 or XNR_5881 | -
3-hydroxyacyl-[acyl-carrier-protein] dehydratase (n-C5:0) | (R)-3-Hydroxypentanoyl-[acyl-carrier protein] → H2O + trans-pent-2-enoyl-[acyl-carrier protein] | cytoplasm | 4.2.1.58 | - | -
enoyl-[acyl-carrier-protein] reductase (NADH) (n-C5:0) | H+ + NADH + trans-pent-2-enoyl-[acyl-carrier protein] → NAD+ + Pentanoyl-ACP (n-C5:0ACP) | cytoplasm | 1.3.1.9 | XNR_5008 | -
3-oxoacyl-[acyl-carrier-protein] synthase (n-C7:0) | H+ + Malonyl-[acyl-carrier protein] + Pentanoyl-ACP (n-C5:0ACP) → 3-Oxoheptanoyl-[acyl-carrier protein] + acyl carrier protein + CO2 | cytoplasm | 2.3.1.179 | XNR_4509 | -
3-oxoacyl-[acyl-carrier-protein] reductase (n-C7:0) | 3-Oxoheptanoyl-[acyl-carrier protein] + H+ + NADPH ⇌ (R)-3-Hydroxyheptanoyl-[acyl-carrier protein] + NADP+ | cytoplasm | 1.1.1.100 | XNR_0589 or XNR_3581 or XNR_4461 or XNR_4989 or XNR_5007 or XNR_5492 or XNR_5493 or XNR_5881 | -
3-hydroxyacyl-[acyl-carrier-protein] dehydratase (n-C7:0) | (R)-3-Hydroxyheptanoyl-[acyl-carrier protein] → H2O + trans-hep-2-enoyl-[acyl-carrier protein] | cytoplasm | 4.2.1.58 | - | -
enoyl-[acyl-carrier-protein] reductase (NADH) (n-C7:0) | H+ + NADH + trans-hep-2-enoyl-[acyl-carrier protein] → Heptanoyl-ACP (n-C7:0ACP) + NAD+ | cytoplasm | 1.3.1.9 | XNR_5008 | -
3-oxoacyl-[acyl-carrier-protein] synthase (n-C9:0) | H+ + Heptanoyl-ACP (n-C7:0ACP) + Malonyl-[acyl-carrier protein] → 3-Oxononanoyl-[acyl-carrier protein] + acyl carrier protein + CO2 | cytoplasm | 2.3.1.179 | XNR_4509 | -
3-oxoacyl-[acyl-carrier-protein] reductase (n-C9:0) | 3-Oxononanoyl-[acyl-carrier protein] + H+ + NADPH ⇌ (R)-3-Hydroxynonanoyl-[acyl-carrier protein] + NADP+ | cytoplasm | 1.1.1.100 | XNR_0589 or XNR_3581 or XNR_4461 or XNR_4989 or XNR_5007 or XNR_5492 or XNR_5493 or XNR_5881 | -
3-hydroxyacyl-[acyl-carrier-protein] dehydratase (n-C9:0) | (R)-3-Hydroxynonanoyl-[acyl-carrier protein] → H2O + trans-non-2-enoyl-[acyl-carrier protein] | cytoplasm | 4.2.1.58 | - | -
enoyl-[acyl-carrier-protein] reductase (NADH) (n-C9:0) | H+ + NADH + trans-non-2-enoyl-[acyl-carrier protein] → NAD+ + Nonanoyl-ACP (n-C9:0ACP) | cytoplasm | 1.3.1.9 | XNR_5008 | -
3-oxoacyl-[acyl-carrier-protein] synthase (n-C11:0) | H+ + Malonyl-[acyl-carrier protein] + Nonanoyl-ACP (n-C9:0ACP) → 3-Oxoundecanoyl-[acyl-carrier protein] + acyl carrier protein + CO2 | cytoplasm | 2.3.1.179 | XNR_4509 | -
3-oxoacyl-[acyl-carrier-protein] reductase (n-C11:0) | 3-Oxoundecanoyl-[acyl-carrier protein] + H+ + NADPH ⇌ (R)-3-Hydroxyundecanoyl-[acyl-carrier protein] + NADP+ | cytoplasm | 1.1.1.100 | XNR_0589 or XNR_3581 or XNR_4461 or XNR_4989 or XNR_5007 or XNR_5492 or XNR_5493 or XNR_5881 | -
3-hydroxyacyl-[acyl-carrier-protein] dehydratase (n-C11:0) | (R)-3-Hydroxyundecanoyl-[acyl-carrier protein] → H2O + trans-undec-2-enoyl-[acyl-carrier protein] | cytoplasm | 4.2.1.58 | - | -
enoyl-[acyl-carrier-protein] reductase (NADH) (n-C11:0) | H+ + NADH + trans-undec-2-enoyl-[acyl-carrier protein] → NAD+ + Undecanoyl-ACP (n-C11:0ACP) | cytoplasm | 1.3.1.9 | XNR_5008 | -
3-oxoacyl-[acyl-carrier-protein] synthase (n-C13:0) | H+ + Malonyl-[acyl-carrier protein] + Undecanoyl-ACP (n-C11:0ACP) → 3-Oxotridecanoyl-[acyl-carrier protein] + acyl carrier protein + CO2 | cytoplasm | 2.3.1.179 | XNR_4509 | -
3-oxoacyl-[acyl-carrier-protein] reductase (n-C13:0) | 3-Oxotridecanoyl-[acyl-carrier protein] + H+ + NADPH ⇌ (R)-3-Hydroxytridecanoyl-[acyl-carrier protein] + NADP+ | cytoplasm | 1.1.1.100 | XNR_0589 or XNR_3581 or XNR_4461 or XNR_4989 or XNR_5007 or XNR_5492 or XNR_5493 or XNR_5881 | -
3-hydroxyacyl-[acyl-carrier-protein] dehydratase (n-C13:0) | (R)-3-Hydroxytridecanoyl-[acyl-carrier protein] → H2O + trans-tridec-2-enoyl-[acyl-carrier protein] | cytoplasm | 4.2.1.58 | - | -
enoyl-[acyl-carrier-protein] reductase (NADH) (n-C13:0) | H+ + NADH + trans-tridec-2-enoyl-[acyl-carrier protein] → NAD+ + Tridecanoyl-ACP (n-C13:0ACP) | cytoplasm | 1.3.1.9 | XNR_5008 | -
3-oxoacyl-[acyl-carrier-protein] synthase (n-C15:0) | H+ + Malonyl-[acyl-carrier protein] + Tridecanoyl-ACP (n-C13:0ACP) → 3-Oxopentadecanoyl-[acyl-carrier protein] + acyl carrier protein + CO2 | cytoplasm | 2.3.1.179 | XNR_4509 | -
3-oxoacyl-[acyl-carrier-protein] reductase (n-C15:0) | 3-Oxopentadecanoyl-[acyl-carrier protein] + H+ + NADPH ⇌ (R)-3-Hydroxypentadecanoyl-[acyl-carrier protein] + NADP+ | cytoplasm | 1.1.1.100 | XNR_0589 or XNR_3581 or XNR_4461 or XNR_4989 or XNR_5007 or XNR_5492 or XNR_5493 or XNR_5881 | -
3-hydroxyacyl-[acyl-carrier-protein] dehydratase (n-C15:0) | (R)-3-Hydroxypentadecanoyl-[acyl-carrier protein] → H2O + trans-pentadec-2-enoyl-[acyl-carrier protein] | cytoplasm | 4.2.1.58 | - | -
enoyl-[acyl-carrier-protein] reductase (NADH) (n-C15:0) | H+ + NADH + trans-pentadec-2-enoyl-[acyl-carrier protein] → NAD+ + Pentadecanoyl-ACP (n-C15:0ACP) | cytoplasm | 1.3.1.9 | XNR_5008 | -
3-oxoacyl-[acyl-carrier-protein] synthase (n-C17:0) | H+ + Malonyl-[acyl-carrier protein] + Pentadecanoyl-ACP (n-C15:0ACP) → 3-Oxoheptadecanoyl-[acyl-carrier protein] + acyl carrier protein + CO2 | cytoplasm | 2.3.1.179 | XNR_4509 | -
3-oxoacyl-[acyl-carrier-protein] reductase (n-C17:0) | 3-Oxoheptadecanoyl-[acyl-carrier protein] + H+ + NADPH ⇌ (R)-3-Hydroxyheptadecanoyl-[acyl-carrier protein] + NADP+ | cytoplasm | 1.1.1.100 | XNR_0589 or XNR_3581 or XNR_4461 or XNR_4989 or XNR_5007 or XNR_5492 or XNR_5493 or XNR_5881 | -
Butyryl-CoA-ACP transacylase | acyl carrier protein + Butanoyl-CoA ⇌ Butyryl-ACP (n-C4:0ACP) + CoA | cytoplasm | 2.3.1.180 | XNR_0396 or XNR_4511 | -
1-pentadecanoyl-sn-glycerol 3-phosphate O-acyltransferase (n-C15:0) | 1-pentadecanoyl-sn-glycerol 3-phosphate + Pentadecanoyl-ACP (n-C15:0ACP) → acyl carrier protein + 1,2-dipentadecanoyl-sn-glycerol 3-phosphate | cytoplasm | 2.3.1.51 | XNR_0090 or XNR_4758 or XNR_5063 or XNR_5281 or XNR_5575 | -
CDP-diacylglycerol synthetase (n-C15:0) | CTP + H+ + 1,2-dipentadecanoyl-sn-glycerol 3-phosphate → CDP-1,2-dipentadecanoylglycerol + Diphosphate | cytoplasm | 2.7.7.41 | XNR_1196 | -
cardiolipin synthase II (n-C15:0) | CDP-1,2-dipentadecanoylglycerol + Phosphatidylglycerol (dipentadecanoyl, n-C15:0) → cardiolipin (tetrapentadecanoyl, n-C15:0) + CMP + H+ | cytoplasm | 2.7.8.41 | XNR_5455 | -
cardiolipin synthase (n-C15:0) | 2 Phosphatidylglycerol (dipentadecanoyl, n-C15:0) ⇌ cardiolipin (tetrapentadecanoyl, n-C15:0) + Glycerol | cytoplasm | - | XNR_4675 | -
Lipid pseudoreaction | 9.8e-05 cardiolipin (tetratetradecanoyl, n-C14:0) + 6.1e-05 cardiolipin (tetrapentadecanoyl, n-C15:0) + 0.001116 cardiolipin (tetrahexadecanoyl, n-C16:0) + 0.000287 cardiolipin (tetrahexadec-9-enoyl, n-C16:1) + 0.001055 cardiolipin (ante-isotetrapentadecanoyl, ante-iso-C15:0) + 0.00097 cardiolipin (ante-isotetraheptadecanoyl, ante-iso-C17:0) + 0.000213 cardiolipin (isotetratetradecanoyl, iso-C14:0) + 0.00061 cardiolipin (isotetrapentadecanoyl, iso-C15:0) + 0.001238 cardiolipin (isotetrahexadecanoyl, iso-C16:0) + 0.000451 cardiolipin (isotetraheptadecanoyl, iso-C17:0) + 6.8e-05 1,2-ditetradecanoyl-sn-glycerol 3-phosphate + 4.2e-05 1,2-dipentadecanoyl-sn-glycerol 3-phosphate + 0.000778 1,2-dihexadecanoyl-sn-glycerol 3-phosphate + 0.0002 1,2-dihexadec-9-enoyl-sn-glycerol 3-phosphate + 0.000735 1,2-diante-isopentadecanoyl-sn-glycerol 3-phosphate + 0.000676 1,2-diante-isoheptadecanoyl-sn-glycerol 3-phosphate + 0.000149 1,2-diisotetradecanoyl-sn-glycerol 3-phosphate + 0.000425 1,2-diisopentadecanoyl-sn-glycerol 3-phosphate + 0.000863 1,2-diisohexadecanoyl-sn-glycerol 3-phosphate + 0.000314 1,2-diisoheptadecanoyl-sn-glycerol 3-phosphate + 0.000349 phosphatidylethanolamine (ditetradecanoyl, n-C14:0) + 0.000218 phosphatidylethanolamine (dipentadecanoyl, n-C15:0) + 0.003997 phosphatidylethanolamine (dihexadecanoyl, n-C16:0) + 0.001026 phosphatidylethanolamine (dihexadec-9enoyl, n-C16:1) + 0.003778 phosphatidylethanolamine (diante-isopentadecanoyl, ante-iso-C15:0) + 0.003472 phosphatidylethanolamine (diante-isoheptadecanoyl, ante-iso-C17:0) + 0.000764 phosphatidylethanolamine (diisotetradecanoyl, iso-C14:0) + 0.002184 phosphatidylethanolamine (diisopentadecanoyl, iso-C15:0) + 0.004433 phosphatidylethanolamine (diisohexadecanoyl, iso-C16:0) + 0.001616 phosphatidylethanolamine (diisoheptadecanoyl, iso-C17:0) + 2.7e-05 phosphatidylinositol (ditetradecanoyl, n-C14:0) + 1.7e-05 phosphatidylinositol (dipentadecanoyl, n-C15:0) + 0.00031 phosphatidylinositol (dihexadecanoyl, n-C16:0) + 8e-05 phosphatidylinositol (dihexadec-9enoyl, n-C16:1) + 0.000293 phosphatidylinositol (diante-isopentadecanoyl, ante-iso-C15:0) + 0.000269 phosphatidylinositol (diante-isoheptadecanoyl, ante-iso-C17:0) + 5.9e-05 phosphatidylinositol (diisotetradecanoyl, iso-C14:0) + 0.000169 phosphatidylinositol (diisopentadecanoyl, iso-C15:0) + 0.000344 phosphatidylinositol (diisohexadecanoyl, iso-C16:0) + 0.000125 phosphatidylinositol (diisoheptadecanoyl, iso-C17:0) + 0.000364 Triacylglycerol (tritetradecanoyl, n-C14:0) + 0.000227 Triacylglycerol (tripentadecanoyl, n-C15:0) + 0.00416 Triacylglycerol (trihexadecanoyl, n-C16:0) + 0.001068 Triacylglycerol (trihexadec-9-enoyl, n-C16:1) + 0.003933 Triacylglycerol (triante-isopentadecanoyl, ante-iso-C15:0) + 0.003614 Triacylglycerol (triante-isoheptadecanoyl, ante-iso-C17:0) + 0.000796 Triacylglycerol (triisotetradecanoyl, iso-C14:0) + 0.002273 Triacylglycerol (triisopentadecanoyl, iso-C15:0) + 0.004614 Triacylglycerol (triisohexadecanoyl, iso-C16:0) + 0.001682 Triacylglycerol (triisoheptadecanoyl, iso-C17:0) → lipid pseudometabolite | cytoplasm | - | - | -
cardiolipin synthase (n-C14:1) | 2 Phosphatidylglycerol (ditetradec-7-enoyl, n-C14:1) ⇌ cardiolipin (tetratetradec-7-enoyl, n-C14:1) + Glycerol | cytoplasm | - | XNR_4675 | -
cardiolipin synthase (n-C17:0) | 2 Phosphatidylglycerol (diheptadecanoyl, n-C17:0) ⇌ cardiolipin (tetraheptadecanoyl, n-C17:0) + Glycerol | cytoplasm | - | XNR_4675 | -
cardiolipin synthase (ante-iso-C15:0) | 2 Phosphatidylglycerol (diante-isopentadecanoyl, ante-iso-C15:0) ⇌ cardiolipin (ante-isotetrapentadecanoyl, ante-iso-C15:0) + Glycerol | cytoplasm | - | XNR_4675 | -
cardiolipin synthase (ante-iso-C17:0) | 2 Phosphatidylglycerol (diante-isoheptadecanoyl, ante-iso-C17:0) ⇌ cardiolipin (ante-isotetraheptadecanoyl, ante-iso-C17:0) + Glycerol | cytoplasm | - | XNR_4675 | -
cardiolipin synthase (iso-C14:0) | 2 Phosphatidylglycerol (diisotetradecanoyl, iso-C14:0) ⇌ cardiolipin (isotetratetradecanoyl, iso-C14:0) + Glycerol | cytoplasm | - | XNR_4675 | -
cardiolipin synthase (iso-C15:0) | 2 Phosphatidylglycerol (diisopentadecanoyl, iso-C15:0) ⇌ cardiolipin (isotetrapentadecanoyl, iso-C15:0) + Glycerol | cytoplasm | - | XNR_4675 | -
cardiolipin synthase (iso-C16:0) | 2 Phosphatidylglycerol (diisohexadecanoyl, iso-C16:0) ⇌ cardiolipin (isotetrahexadecanoyl, iso-C16:0) + Glycerol | cytoplasm | - | XNR_4675 | -
cardiolipin synthase (iso-C17:0) | 2 Phosphatidylglycerol (diisoheptadecanoyl, iso-C17:0) ⇌ cardiolipin (isotetraheptadecanoyl, iso-C17:0) + Glycerol | cytoplasm | - | XNR_4675 | -
cardiolipin synthase (iso-C18:0) | 2 Phosphatidylglycerol (diisooctadecanoyl, iso-C18:0) ⇌ cardiolipin (isotetraoctadecanoyl, iso-C18:0) + Glycerol | cytoplasm | - | XNR_4675 | -
Phosphatidylglycerol synthase (n-C15:0) | CDP-1,2-dipentadecanoylglycerol + Glycerol 3-phosphate → CMP + H+ + Phosphatidylglycerophosphate (dipentadecanoyl, n-C15:0) | cytoplasm | 2.7.8.5 | XNR_1110 or XNR_5326 | -
Phosphatidylinositol synthase (n-C15:0) | CDP-1,2-dipentadecanoylglycerol + myo-Inositol → CMP + H+ + phosphatidylinositol (dipentadecanoyl, n-C15:0) | cytoplasm | - | XNR_5326 | -
Phosphatidylserine syntase (n-C15:0) | CDP-1,2-dipentadecanoylglycerol + L-Serine → CMP + H+ + phosphatidylserine (dipentadecanoyl, n-C15:0) | cytoplasm | 2.7.8.8 | XNR_0462 or XNR_3542 | -
Phosphatidylserine decarboxylase (n-C15:0) | H+ + phosphatidylserine (dipentadecanoyl, n-C15:0) → CO2 + phosphatidylethanolamine (dipentadecanoyl, n-C15:0) | cytoplasm | 4.1.1.65 | XNR_0461 | -
Phosphatidate phosphatase (n-C15:0) | H2O + 1,2-dipentadecanoyl-sn-glycerol 3-phosphate → Phosphate + 1,2-Diacyl-sn-glycerol (dipentadecanoyl, n-C15:0) | cytoplasm | 3.1.3.4 | - | -
Triacylglycerol synthase (n-C15:0) | Pentadecanoyl-ACP (n-C15:0ACP) + 1,2-Diacyl-sn-glycerol (dipentadecanoyl, n-C15:0) → acyl carrier protein + Triacylglycerol (tripentadecanoyl, n-C15:0) | cytoplasm | 2.3.1.20 | - | -
acyl-(acyl carrier protein):phosphate acyltransferase (C15:0) | H+ + Phosphate + Pentadecanoyl-ACP (n-C15:0ACP) → acyl carrier protein + Pentadecanoyl-phosphate (n-C15:0) | cytoplasm | - | - | -
acylphosphatase (C15:0) | H2O + Pentadecanoyl-phosphate (n-C15:0) → 2 H+ + Phosphate + Pentadecanoate (n-C15:0) | cytoplasm | 3.6.1.7 | XNR_1231 | -
acyl-phosphate:glycerol-3-phosphate acyltransferase (C15:0) | Glycerol 3-phosphate + Pentadecanoyl-phosphate (n-C15:0) → 1-pentadecanoyl-sn-glycerol 3-phosphate + H+ + Phosphate | cytoplasm | - | - | -
enoyl-[acyl-carrier-protein] reductase (NADPH) (n-C15:0) | H+ + NADPH + trans-pentadec-2-enoyl-[acyl-carrier protein] → NADP+ + Pentadecanoyl-ACP (n-C15:0ACP) | cytoplasm | 1.3.1.10 | XNR_5008 | -
enoyl-[acyl-carrier-protein] reductase (NADPH) (n-C13:0) | H+ + NADPH + trans-tridec-2-enoyl-[acyl-carrier protein] → NADP+ + Tridecanoyl-ACP (n-C13:0ACP) | cytoplasm | 1.3.1.10 | XNR_5008 | -
enoyl-[acyl-carrier-protein] reductase (NADPH) (n-C11:0) | H+ + NADPH + trans-undec-2-enoyl-[acyl-carrier protein] → NADP+ + Undecanoyl-ACP (n-C11:0ACP) | cytoplasm | 1.3.1.10 | XNR_5008 | -
enoyl-[acyl-carrier-protein] reductase (NADPH) (n-C9:0) | H+ + NADPH + trans-non-2-enoyl-[acyl-carrier protein] → NADP+ + Nonanoyl-ACP (n-C9:0ACP) | cytoplasm | 1.3.1.10 | XNR_5008 | -
enoyl-[acyl-carrier-protein] reductase (NADPH) (n-C7:0) | H+ + NADPH + trans-hep-2-enoyl-[acyl-carrier protein] → Heptanoyl-ACP (n-C7:0ACP) + NADP+ | cytoplasm | 1.3.1.10 | XNR_5008 | -
enoyl-[acyl-carrier-protein] reductase (NADPH) (n-C5:0) | H+ + NADPH + trans-pent-2-enoyl-[acyl-carrier protein] → NADP+ + Pentanoyl-ACP (n-C5:0ACP) | cytoplasm | 1.3.1.10 | XNR_5008 | -
acetate CoA-transferase | Acetate + Butanoyl-CoA → Acetyl-CoA + butanoate | cytoplasm | 2.8.3.1, 2.8.3.8 | XNR_0220 | -
Butanoate:CoA ligase (AMP-forming) | ATP + butanoate + CoA → AMP + Butanoyl-CoA + Diphosphate | cytoplasm | 6.2.1.2 | XNR_0644 | -
indole-3-pyruvate monooxygenase | H+ + (indol-3-yl)pyruvate + NADPH + O2 → CO2 + H2O + indole-3-acetate + NADP+ | cytoplasm | 1.14.13.168 | XNR_2241 | -
L-2,4-diaminobutyrate decarboxylase | L-2,4-Diaminobutanoate + H+ → CO2 + propane-1,3-diamine | cytoplasm | 4.1.1.86 | XNR_4864 | -
2-amninobenzoyl-CoA monooxygenase/reductase (NADH) | anthraniloyl-CoA + 2 H+ + 2 NADH + O2 → 2-amino-5-oxocyclohex-1-enecarboxyl-CoA + H2O + 2 NAD+ | cytoplasm | 1.14.13.40 | XNR_0109 | -
2-amninobenzoyl-CoA monooxygenase/reductase (NADPH) | anthraniloyl-CoA + 2 H+ + 2 NADPH + O2 → 2-amino-5-oxocyclohex-1-enecarboxyl-CoA + H2O + 2 NADP+ | cytoplasm | 1.14.13.40 | XNR_0109 | -
2-aminomucoate semialdehyde dehydrogenase;2-aminomuconate 6-semialdehyde dehydrogenase;2-aminomuconate semialdehyde dehydrogenase;2-aminomuconic 6-semialdehyde dehydrogenase;2-aminomuconate-semialdehyde dehydrogenase | (2Z,4E)-2-amino-6-oxohexa-2,4-dienoate + H2O + NAD+ → (2Z,4E)-2-aminomuconate + H+ + NADH | cytoplasm | 1.2.1.32 | XNR_0363 or XNR_1178 or XNR_1185 or XNR_3881 or XNR_4007 or XNR_5220 | -
2-chloroacrylate reductase | 2-chloroacrylate + H+ + NADPH → (S)-2-chloropropanoate + NADP+ | cytoplasm | 1.3.1.103 | XNR_3060 or XNR_3082 or XNR_5817 | -
2-keto-3-deoxy-L-rhamnonate 4-dehydrogenase | 2-dehydro-3-deoxy-L-rhamnonate + NAD+ → 2,4-didehydro-3-deoxy-L-rhamnonate + H+ + NADH | cytoplasm | 1.1.1.401 | XNR_1752 | -
2-oxoglutaramate amidase;2-ketoglutaramate amidase;2-oxoglutaramate omega-amidase | 2-oxoglutaramate + H2O → 2-Oxoglutarate + Ammonium | cytoplasm | 3.5.1.111 | XNR_3074 | -
3-Aminopropanoate:2-oxoglutarate aminotransferase | 2-Oxoglutarate + beta-Alanine ⇌ L-Glutamate + Malonate semialdehyde | cytoplasm | 2.6.1.19, 2.6.1.55 | XNR_1169 or XNR_2767 | -
aminobacteriohopanetriol synthase | formylhopane + L-Glutamate → aminobacteriohopanetriol + 2-Oxoglutarate | cytoplasm | - | XNR_0264 | -
glutamate dehydrogenase (NADP, irreversible) | 2-Oxoglutarate + H+ + NADPH + Ammonium ⇌ L-Glutamate + H2O + NADP+ | cytoplasm | 1.4.1.4 | XNR_3256 | -
UDP-N-acetylmuramoylalanine--D-glutamate ligase | ATP + L-Glutamate + UDP-N-acetylmuramoyl-L-alanine → ADP + H+ + Phosphate + UDP-N-acetylmuramoyl-L-alanyl-D-glutamate | cytoplasm | 6.3.2.9 | XNR_4793 | -